Ligand: HTH-02-006
Type: synthetic organic

Targets:
1. NUAK family kinase 1 [NUAK1] (inhibitor, inhibition; pIC50 8.1; human; PMID 30446657)
2. NUAK family, SNF1-like kinase, 2 [NUAK2] (inhibitor, inhibition; pIC50 6.9; human; PMID 30446657)